MNXR161912: Phospholipid: diacylglycerol acyltransferase (16:0/20:5(5Z,8Z,11Z,14Z,17Z)/22:6(4Z,7Z,10Z,13Z,16Z,19Z))

Reaction: 1,2-Diacyl-sn-glycerol(16:0/20:5(5Z,8Z,11Z,14Z,17Z)) (MNXM1091517) + Phosphatidylethanolamine(20:5(5Z,8Z,11Z,14Z,17Z)/22:6(4Z,7Z,10Z,13Z,16Z,19Z)) (MNXM1093908) = 1-20:5(5Z,8Z,11Z,14Z,17Z)-2-lysophosphatidylethanolamine (MNXM1091657) + Triacylglycerol (16:0/20:5(5Z,8Z,11Z,14Z,17Z)/22:6(4Z,7Z,10Z,13Z,16Z,19Z)) (MNXM1094185)
Not balanced or not checked.

The same reaction in each source database:
- BiGG PLDAGAT_PALM_EPA_DHA_PE_14_c (Phospholipid: diacylglycerol acyltransferase (16:0/20:5(5Z,8Z,11Z,14Z,17Z)/22:6(4Z,7Z,10Z,13Z,16Z,19Z))): 1-20:5(5Z,8Z,11Z,14Z,17Z)-2-lysophosphatidylethanolamine + Triacylglycerol (16:0/20:5(5Z,8Z,11Z,14Z,17Z)/22:6(4Z,7Z,10Z,13Z,16Z,19Z)) = 1,2-Diacyl-sn-glycerol(16:0/20:5(5Z,8Z,11Z,14Z,17Z)) + Phosphatidylethanolamine(20:5(5Z,8Z,11Z,14Z,17Z)/22:6(4Z,7Z,10Z,13Z,16Z,19Z))
